Organism: Homo sapiens
Source: CORUM
Cell line: HeLa cells
Purification: anti tag coimmunoprecipitation
Reference: PMID 11676916

Subunits (3):
- STUB1 (STIP1 homology and U-box containing protein 1): E3 ubiquitin-protein ligase CHIP
- BAG1 (BAG cochaperone 1): BAG family molecular chaperone regulator 1
- HSPA8 (heat shock protein family A (Hsp70) member 8): Heat shock cognate 71 kDa protein

Complex: BAG1-HSPA8-STUB1 complex
Synonyms: BAG1-CHIP-HSC70 complex
Functions: proteasome-mediated ubiquitin-dependent protein catabolic process
